(R)-N(6)-lipoyl-L-lysyl-[glycine-cleavage complex H protein] (cpd42019) in ModelSEED biochemistry

Consumed in:
- (R)-N(6)-lipoyl-L-lysyl-[glycine-cleavage complex H protein] + L-lysyl-[lipoyl-carrier protein] <=> L-lysyl-[glycine-cleavage complex H protein] + (R)-N(6)-lipoyl-L-lysyl-[lipoyl-carrier protein] (rxn49061)
- Glycine + H+ + (R)-N(6)-lipoyl-L-lysyl-[glycine-cleavage complex H protein] <=> CO2 + (R)-N(6)-(S(8)-aminomethyldihydrolipoyl)-L-lysyl-[glycine-cleavage complex H protein] (rxn49613)